Possible Homo sapiens genes, matched automatically to the figure's text: RICTOR, PIK3R5, PIK3R4, MLST8, PIK3R6, RPTOR, MTOR, AKT1, AKT2, MAPKAP1, PIK3CA, AKT3, PIK3CB, PIK3CD, SGK1, DEPTOR, PIK3CG, PIK3R3

Caption: DEPTOR [Dishevelled, Egl-10, and Pleckstrin (DEP) domain-containing mTOR-interacting protein] as a tumor suppressor. Oncogenic activation of phosphoinositide 3-kinase (PI3K) signaling activates the mechanistic target of rapamycin (mTOR) pathway and reduces the expression and the stability of DEPTOR. Low DEPTOR expression relieves inhibition on mTOR complex 1 (mTORC1) and complex 2 (mTORC2), which further amplifies their activity. The activation of mTORC1 linked to low DEPTOR expression stimulates anabolism, growth and proliferation. On the other hand, activation of mTORC2 promotes the phosphorylation of protein kinase B (AKT) and serum- and glucocorticoid-induced protein kinase 1 (SGK1), which increases cell survival and resistance to stress and reduces apoptosis. The reduction in DEPTOR expression and the activation of AKT signaling promotes cancer by activating epithelial-mesenchymal transition (EMT), cell migration, and metastasis.
Paper: DEPTOR at the Nexus of Cancer, Metabolism, and Immunity. Alexandre Caron, et al. Physiol Rev. 2018 Jul 1;98(3):1765-1803. PMC6335100, F14
Pathway figure: DEPTOR [Dishevelled, Egl-10, and Pleckstrin (DEP) domain-containing mTOR-interacting protein] as a tumor suppressor
